# RybB regulon

Organism: Escherichia coli K-12 MG1655
Source: RegulonDB 14.5
Regulator type: small RNA
Targets: 15 genes (1 activated, 14 repressed, 0 both)
Sequences: binding site in capitals, flanks in lower case

Regulated transcription units and genes:
- ompC: ompC, outer membrane porin C
    repressor, site cataaaaaagCAAATAAAGGCATATAACAGAGGGTTAATAACatgaaagtta at -16.5 from the first gene; weak evidence (author hypothesis; inferred from expression pattern; inferred from physical interaction). PMID 17007876, 25891076
- ompW: ompW, outer membrane protein W
    repressor, site ataaccataaCGACGGAGCGGATATGAAAAAGTTAACAGTGGcggctttggc at 2.5 from the first gene; weak evidence (author hypothesis; inferred from expression pattern; inferred from physical interaction). PMID 17007876, 25891076
- tsx: tsx, nucleoside-specific channel-forming protein Tsx
    repressor, site ctcccgcaagGGATTTTCAAACAGTGGCatacatatga at -15.5 from the first gene; weak evidence (inferred from expression pattern; inferred from physical interaction). PMID 21768388, 25891076
- sdhC: sdhC, succinate:quinone oxidoreductase, membrane protein SdhC
    repressor, site agggaataatAAGAACAGCATgtgggcgtta at -19.0 from the first gene; strong evidence (inferred from expression pattern; site mutation). PMID 22474262
- yifE: maoP, macrodomain Ori protein
    activator; weak evidence (inferred from direct assay; inferred from expression pattern; inferred from physical interaction). PMID 25891076
- ompF: ompF, outer membrane porin F
    repressor, site atttttattgACAGAACTTATTGACGGCAGTGGCaggtgtcata at -47.5 from the first gene; strong evidence (inferred from expression pattern; site mutation; inferred from physical interaction). PMID 21768388, 25891076
- nmpC: nmpC, DLP12 prophage; putative outer membrane porin NmpC
    repressor, site tcaaaaaaagGGCTCACGATGAAAAAATTAACAGTGGCaatttctgct at 5.5 from the first gene; strong evidence (site mutation). PMID 21768388
- fiu: fiu, ferric catecholate outer membrane transporter Fiu
    repressor, site cactatcacgGGATTAACAGTGGCatcgcatccg at -76.5 from the first gene; strong evidence (inferred from expression pattern; site mutation). PMID 21768388
- rluD: rluD, 23S rRNA pseudouridine1911/1915/1917 synthase
    repressor, site acgataaacgAAGAAGCAGTATATATGGCacaacgagta at -5.0 from the first gene; strong evidence (inferred from expression pattern; site mutation). PMID 21768388
- fadL: fadL, long-chain fatty acid outer membrane channel / bacteriophage T2 receptor
    repressor, site ataaaaataaATCATTGAGGTTATGGtcatgagcca at -10.5 from the first gene; weak evidence (inferred from expression pattern; inferred from mutant phenotype; inferred from physical interaction). PMID 21768388, 25891076
- rbsB: rbsB, ribose ABC transporter periplasmic binding protein
    repressor, site attaccagatGATCGTCAAAGCGGTGGtgattttgct at -74.0 from the first gene; strong evidence (site mutation). PMID 31761494
- csgDEFG: csgD, DNA-binding transcriptional dual regulator CsgD; csgE, curli assembly component CsgE; csgF, curli assembly component CsgF; csgG, curli secretion channel
    repressor, site actacacacaGCAGTGCaacatctgtc at -85.0 from the first gene; strong evidence (inferred from expression pattern; site mutation). PMID 26992034

Encoded by: rybB
Also called: RybB; P25
